Chang2010_Reduced_Kidney_FBA (BioModels MODEL1011080004): Glycerophospholipid Metabolism
Organism: Homo sapiens
4 reactions and 3 genes.

reaction | equation | compartment | EC | gene rule | PMID
PIK4: phosphatidylinositol4-kinase | ATP + phosphatidylinositol (homo sapiens) -> ADP + H+ + 1-Phosphatidyl-1D-myo-inositol 4-phosphate (Homo sapiens) | cytoplasm | - | PI4KA | -
PI4P5K: phosphatidylinositol4-phosphate5-kinase | ATP + 1-Phosphatidyl-1D-myo-inositol 4-phosphate (Homo sapiens) -> ADP + H+ + phosphatidylinositol 4,5-bisphosphate (Homo sapiens) | cytoplasm | - | (PIP4K2B) or (PIP4K2B) | -
CHAT: CholineO-acetyltransferase | Acetyl-CoA + Choline <-> Acetylcholine + Coenzyme A | cytoplasm | 2.3.1.6 | (CHAT) or (CHAT) or (CHAT) or (CHAT) | -
CHATn: CholineO-acetyltransferase | Acetyl-CoA + Choline <-> Acetylcholine + Coenzyme A | nucleus | 2.3.1.6 | (CHAT) or (CHAT) or (CHAT) or (CHAT) | -